5-fluoro-2'-deoxyuridine
Mus musculus, Comparative Toxicogenomics Database, MeSH C576827

Interactions in context:
- TRP53 gene mutant form results in increased susceptibility to 5-fluoro-2'-deoxyuridine (PMID 26296760)
- TRP53 gene mutant form results in increased susceptibility to 5-fluoro-2'-deoxyuridine analog (PMID 26296760)
